Curated chemical-gene interactions, Comparative Toxicogenomics Database
Organism: Mus musculus

The compound results in decreased expression of mRNA:
- Fn1 (PMID 18210741)

Interactions in context:
- the compound inhibits the reaction [NOX1 protein promotes the reaction [glycylphenylalanine 2-naphthylamide results in increased export of Calcium]] (PMID 24912985)
- the compound inhibits the reaction [Adenosine Triphosphate results in increased activity of P2RX7 protein] (PMID 21638035)
- the compound inhibits the reaction [zinc chloride results in increased expression of PARP1 protein] (PMID 22253048)

Effects on cell and tissue processes:
- the compound inhibits the reaction [Sirolimus results in increased autolysosome], in Kidney, Podocytes, Cells, Cultured (PMID 24238063)
- the compound results in decreased autolysosome, in Kidney, Podocytes, Cells, Cultured (PMID 24238063)
- the compound inhibits the reaction [Glucose results in increased autophagosome maturation], in Coronary Vessels, Muscle Cells (PMID 24912985)
- the compound inhibits the reaction [Adenosine Triphosphate results in increased gamma-aminobutyric acid secretion, neurotransmission], in Hippocampus (PMID 15640761)
- the compound inhibits the reaction [Adenosine Triphosphate results in increased glutamate secretion, neurotransmission], in Hippocampus (PMID 15640761)
- the compound inhibits the reaction [Glucose results in increased microtubule motor activity], in Coronary Vessels, Muscle Cells (PMID 24912985)
- the compound affects xenobiotic transport, in Astrocytes, Cells, Cultured (PMID 18942742)
- [the compound affects xenobiotic transport] which affects the uptake of Propidium, in Astrocytes, Cells, Cultured (PMID 18942742)
- [the compound affects xenobiotic transport] which results in decreased uptake of YO-PRO 1, in Astrocytes, Cells, Cultured (PMID 18942742)

Compound: pyridoxal phosphate-6-azophenyl-2',4'-disulfonic acid (MeSH C077792)
